Organism: Homo sapiens

Regulation collected from pathway and interaction resources:
Signalling regulators without a cited paper, each inhibits [this gene product]: CALCA, IFNG, IL2 [Wang]
Signalling regulators without a cited paper, each activates [this gene product]: CD28, CD40 [Wang]
IRF1 (Interferon regulatory factor 1) induces transcription of [this gene product] [CytReg, ExTRI; PMID 15226432, 9164960]
IRF2 (Interferon regulatory factor 2) represses transcription of [this gene product] [CytReg, ExTRI; PMID 15226432]
IRF4 (Interferon regulatory factor 4) represses transcription of [this gene product] [CytReg; PMID 22698399]
MYB (Transcriptional activator Myb) induces transcription of [this gene product] [TRRUST, DoRothEA confidence D; PMID 11675351]
SPIB (Transcription factor Spi-B) induces transcription of [this gene product] [CytReg; PMID 22698399]
Small molecules without a cited paper, each acts on [this gene product]: 5284616 [CancerDrugsDB]

Intercellular roles and location: ecm, extracellular, ligand, secreted
NetPath pathways: [this gene product] (IL-7)
SignaLink pathways: JAK/STAT

Target: IL7
Identifier: P13232
Protein name: Interleukin-7